L-tryptophan degradation XI (mammalian, via kynurenine)

Source: MetaCyc pathway diagram

Processes:
1. O2 + trp => N-formylkynurenine
   catalysed by: tryptophan dioxygenase (needs or is activated by α-methyltryptophan, heme b) (inhibited by hydroxylamine, azide, 5-hydroxy-L-tryptophan, tryptamine, indole-3-propanoate, hydrogen cyanide, CO, indole); tryptophan 2,3-dioxygenase; IDO; AcmG; tryptophan dioxygenase (needs or is activated by heme b, Cu2+) (inhibited by hydrogen cyanide, CO); KynA; tryptophan dioxygenase (needs or is activated by L-ascorbate, heme b) (inhibited by 3-hydroxyanthranilate, hydrogen cyanide, 3-hydroxy-L-kynurenine, actinomycin D)
2. N-formylkynurenine + H2O => H+ + formate + L-kynurenine
   catalysed by: AcmF; kynurenine formamidase I (inhibited by Cu2+, Hg2+, fluoride, Ag+, sulfite, dithionite, Zn2+, arsenate); arylformamidase; kynurenine formamidase II (inhibited by Hg2+, Cu2+, fluoride, sulfite, Zn2+, arsenate, dithionite, Ag+); KynB (inhibited by EDTA)
3. L-kynurenine + H2O => ala + H+ + anthranilate
   catalysed by: Kyn; kynureninase
4. O2 + FADH2 + anthranilate => 3-hydroxyanthranilate + H2O + H+ + FAD
   catalysed by: GTNG_3160
5. O2 + NADPH + L-kynurenine + H+ => 3-hydroxy-L-kynurenine + NADP+ + H2O
   catalysed by: SibC; kynurenine 3-monooxygenase [mitochondrial outer membrane] (needs or is activated by FAD [mitochondrial outer membrane]) (inhibited by PLP [mitochondrial outer membrane], (3-nitrobenzoyl)alanine [mitochondrial outer membrane], chloride [mitochondrial outer membrane]); kynurenine 3-monooxygenase
6. 3-hydroxy-L-kynurenine + H2O => 3-hydroxyanthranilate + H+ + ala
   catalysed by: kynureninase
7. O2 + 3-hydroxyanthranilate => H+ + aminocarboxymuconate semialdehyde
   catalysed by: 3-hydroxyanthranilate 3,4-dioxygenase; 3-HAO (needs or is activated by Fe2+) (inhibited by Zn2+, 3-hydroxybenzoate, Cd2+); NbaC (needs or is activated by Fe2+) (inhibited by Cd2+, Cu2+, Zn2+); BNA1; NbaC
8. aminocarboxymuconate semialdehyde + H+ => (2Z,4E)-2-amino-6-oxohexa-2,4-dienoate + CO2
   catalysed by: aminocarboxymuconate-semialdehyde decarboxylase; ACMSD (needs or is activated by Fe2+, Co2+) (inhibited by Zn2+, Fe3+, Cd2+, Cr3+, quinolinate, picolinate, kynurenate); NbaD
9. H2O + (2Z,4E)-2-amino-6-oxohexa-2,4-dienoate + NAD+ => (2Z,4E)-2-aminomuconate + NADH + H+
   catalysed by: CnbD; 2-aminomuconate-semialdehyde dehydrogenase (inhibited by p-chloromercuribenzoate, Hg2+, Ni2+, Co2+, Cu2+); 2-aminomuconate semialdehyde dehydrogenase; AmnC (inhibited by p-chloromercuribenzoate, Hg2+, Ag+); AmnC; NbaE
10. H2O + (2Z,4E)-2-aminomuconate => (3E)-2-oxohex-3-enedioate + ammonium
   catalysed by: 2-aminomuconate deaminase; NbaF; AmnD (inhibited by Pb2+, Cu2+, Hg2+)
11. (3E)-2-oxohex-3-enedioate + NADH + H+ => NAD+ + 2-oxoadipate
12. coenzyme A + NAD+ + 2-oxoadipate => NADH + CO2 + glutaryl-CoA
   catalysed by: probable 2-oxoglutarate dehydrogenase E1 component DHKTD1
13. (2Z,4E)-2-amino-6-oxohexa-2,4-dienoate => picolinate + H2O
14. 2-oxoglutarate + 3-hydroxy-L-kynurenine <=> glu + 4-(2-amino-3-hydroxyphenyl)-2,4-dioxobutanoate
   catalysed by: KATIII; kynurenine/alpha-aminoadipate aminotransferase
15. 4-(2-amino-3-hydroxyphenyl)-2,4-dioxobutanoate => xanthurenate + H2O + H+
16. L-kynurenine + 2-oxoglutarate => 4-(2-aminophenyl)-2,4-dioxobutanoate + glu
   catalysed by: KAT1 (needs or is activated by PLP) (inhibited by cys, indole-3-lactate, (indol-3-yl)acetate, (indol-3-yl)pyruvate, 3-indoleacrylate, tris, trp, indole-3-propanoate); KATIII; FABP-1; kynurenine/alpha-aminoadipate aminotransferase; AspC (needs or is activated by PLP) (inhibited by maleate, 2-methylaspartate)
17. 4-(2-aminophenyl)-2,4-dioxobutanoate => H2O + H+ + kynurenate

Identifier: PWY-6309
